MNXR180526: Ribonucleoside-Diphosphate Reductase

Reaction: Deoxy-UDP (MNXM507654) + ThioS (MNXM683601) + H2O (WATER) = ReThio (MNXM681113) + Uracil Diphosphate (MNXM722397)
Not balanced or not checked.
Compounds:
- Deoxy-UDP (MNXM507654; seedM:cpd29988)
- ThioS (MNXM683601; seedM:cpd30016)
- H2O (WATER; mnx:WATER), H2O, charge 0, SMILES [H]O[H]
- ReThio (MNXM681113; seedM:cpd30015)
- Uracil Diphosphate (MNXM722397; seedM:cpd30012)
EC numbers: 1.17.4.1 (ribonucleoside-diphosphate reductase)

The same reaction in each source database:
- ModelSEED rxn34047 (Ribonucleoside-Diphosphate Reductase; JM_Cre_474): Uracil Diphosphate + ReThio = H2O + Deoxy-UDP + ThioS
